EIF4EBP1: pathway-derived functional interactions
Reactome functional interaction network. Organism: Homo sapiens.

- EIF4EBP1 is acted on by [activation, catalysis] RPS6KA5.
- EIF4EBP1 is acted on by [activation] AKT1, PPP1CA, RPS6KA4, YWHAB.
- EIF4EBP1 is functionally linked, without direction, to [activation, catalysis, inhibition] LAMTOR1, LAMTOR2, LAMTOR3, LAMTOR4, LAMTOR5, MLST8, MTOR, RHEB, RPTOR, RRAGA, RRAGB, RRAGC, RRAGD, SLC38A9.
- EIF4EBP1 is functionally linked, without direction, to [activation, inhibition] AKT1S1.
- EIF4EBP1 is functionally linked, without direction, to [same complex, shared input] EIF4E.
- EIF4EBP1 is inhibited by (-) [inhibition] FKBP1A.